# (S)-1-phenylethanol:NAD+ oxidoreductase
KEGG reaction R05352

[Equation]
(S)-1-Phenylethanol + NAD+ <=> Acetophenone + NADH + H+

[Compounds]
NAD+ (C00003, C21H28N7O14P2)
NADH (C00004, C21H29N7O14P2)
H+ (C00080, H)
Acetophenone (C07113, C8H8O)
(S)-1-Phenylethanol (C11348, C8H10O)

[Substrate-product pairs]
NAD+ / NADH (RC00001)
Acetophenone / (S)-1-Phenylethanol (RC01377)

[Pathways]
Ethylbenzene degradation (map00642)
Microbial metabolism in diverse environments (map01120)
Degradation of aromatic compounds (map01220)

[Enzymes]
(S)-1-phenylethanol dehydrogenase (EC 1.1.1.311)

[Orthologs]
(S)-1-phenylethanol dehydrogenase (ped, K14746)

[Cross-references]
RHEA: 28201
